Reaction: H2O + 2 CO2 + 2 Succinate + Deacetylcephalosporin C <-> 2 O2 + 2 2-Oxoglutarate + Penicillin N (SABIO-RK)